MetaCyc pathway: superpathway of taurine degradation

6 reactions in ModelSEED biochemistry, ordered through shared intermediates.

1. rxn00173 | acetyl-CoA:phosphate acetyltransferase | Phosphate + Acetyl-CoA <=> CoA + Acetylphosphate | EC 2.3.1.8; dG'0 2.9 +/- 0.2 kcal/mol (openTECR)
2. rxn01233 | taurine:2-oxoglutarate aminotransferase | 2-Oxoglutarate + Taurine <=> L-Glutamate + Sulfoacetaldehyde | EC 2.6.1.55; dG'0 -0.1 +/- 0.5 kcal/mol (eQuilibrator)
3. rxn03923 | acetyl-phosphate:sulfite S-acetyltransferase (acyl-phosphate hydrolysing, 2-oxoethyl-forming) | Phosphate + Sulfoacetaldehyde => Sulfite + Acetylphosphate | EC 2.3.3.15
4. rxn03630 | Taurine, 2-oxoglutarate:O2 oxidoreductase (sulfite-forming) | O2 + 2-Oxoglutarate + Taurine => CO2 + Succinate + Sulfite + Aminoacetaldehyde | EC 1.14.11.17
5. rxn03924 | taurine:pyruvate aminotransferase | Pyruvate + Taurine <=> L-Alanine + Sulfoacetaldehyde | EC 2.6.1.77; dG'0 -0.1 +/- 0.5 kcal/mol (eQuilibrator)
6. rxn27274 | taurine:acceptor oxidoreductase (deaminating) | H2O + Taurine + Acceptor <=> NH3 + H+ + Sulfoacetaldehyde + Donor-H2 | EC 1.4.99.2

Classes: Nitrogen Compound Metabolism; Sulfur Compound Metabolism; Inorganic Nutrient Metabolism; Degradation/Utilization/Assimilation

Contains: sulfoacetaldehyde degradation I; taurine degradation I; taurine degradation II; taurine degradation III; taurine degradation IV